CO2 fixation in Crenarchaeota (BRENDA pathway; reactions matched in BKMS-react)

- acetyl-CoA carboxylase (EC 6.4.1.2) [Homo sapiens ACACA, ACACB; Mus musculus Acaca, Acacb; Saccharomyces cerevisiae S288C ACC1, HFA1; Arabidopsis thaliana ACC1, ACC2]; propionyl-CoA carboxylase (EC 6.4.1.3) [Homo sapiens PCCA, PCCB; Mus musculus Pcca, Pccb; Bacillus subtilis subsp. subtilis str. 168 yqjD]: ATP + propanoyl-CoA + HCO3- + H+ = ADP + phosphate + (S)-methylmalonyl-CoA
   note: possibly two-step reaction (similar to R00742 or R04385+R04386); natural substrates
   ids: KEGG R01859; MetaCyc PROPIONYL-COA-CARBOXY-RXN; SABIO-RK 1929; BRENDA BR155
-  (EC 1.3.1); acrylyl-CoA reductase (NADPH) (EC 1.3.1.84) [Escherichia coli K-12 acuI]; acrylyl-CoA reductase (NADH) (EC 1.3.1.95): propanoyl-CoA + NADP+ = acryloyl-CoA + NADPH + H+
   note: natural substrates
   ids: KEGG R00919; MetaCyc RXN-9087; SABIO-RK 1239; BRENDA BR49115
- methylmalonyl-CoA epimerase (EC 5.1.99.1) [Homo sapiens MCEE; Mus musculus Mcee]: (R)-methylmalonyl-CoA = (S)-methylmalonyl-CoA
   note: natural substrates
   ids: KEGG R02765; MetaCyc METHYLMALONYL-COA-EPIM-RXN; SABIO-RK 2642; BRENDA BR204,BS970
- methylmalonyl-CoA mutase (EC 5.4.99.2) [Homo sapiens MMUT; Mus musculus Mmut; Escherichia coli K-12 scpA]; ethylmalonyl-CoA mutase (EC 5.4.99.63); 2-hydroxyisobutanoyl-CoA mutase (EC 5.4.99.64): (R)-methylmalonyl-CoA = succinyl-CoA
   note: natural substrates
   ids: KEGG R00833; MetaCyc METHYLMALONYL-COA-MUT-RXN; SABIO-RK 10453,1174; BRENDA BR249,BS380077,BS390473
- alcohol dehydrogenase (NADP+) (EC 1.1.1.2) [Homo sapiens AKR1A1, AKR7A3; Mus musculus Akr1a1; Saccharomyces cerevisiae S288C ADH6, ADH7, YPR1; Escherichia coli K-12 ahr, dkgA, dkgB, gpr, yahK, yeaE, yqhD]; aldose reductase (EC 1.1.1.21) [Homo sapiens AKR1B1; Mus musculus Akr1b7, Akr1b8, Akr1b1; Saccharomyces cerevisiae S288C GRE3]; 4-hydroxybutyrate dehydrogenase (EC 1.1.1.61) [Escherichia coli K-12 yihU]; glyoxylate reductase (NADP+) (EC 1.1.1.79) [Homo sapiens GRHPR; Mus musculus Grhpr; Saccharomyces cerevisiae S288C GOR1; Escherichia coli K-12 ghrA, ghrB; Arabidopsis thaliana GLYR1, GLYR2, HPR2, HPR3]; succinate semialdehyde reductase (NADPH) (EC 1.1.1.B47): 4-hydroxybutanoate + NAD+ = succinate semialdehyde + NADH + H+
   note: natural substrates
   ids: KEGG R01644; MetaCyc 4-HYDROXYBUTYRATE-DEHYDROGENASE-RXN; SABIO-RK 1781; BRENDA BR29325
- 4-hydroxybutyrate-CoA ligase (AMP-forming) (EC 6.2.1.40): ATP + 4-hydroxybutanoate + CoA = AMP + diphosphate + 4-hydroxybutanoyl-CoA
   note: natural substrates
   ids: KEGG R09279; MetaCyc RXN-9092; BRENDA BR51010
-  (EC 1.1.1); glucuronate reductase (EC 1.1.1.19) [Homo sapiens AKR1A1; Mus musculus Akr1a1]; alcohol dehydrogenase (NADP+) (EC 1.1.1.2) [Homo sapiens AKR1A1, AKR7A3; Mus musculus Akr1a1; Saccharomyces cerevisiae S288C ADH6, ADH7, YPR1; Escherichia coli K-12 ahr, dkgA, dkgB, gpr, yahK, yeaE, yqhD]; glyoxylate reductase (EC 1.1.1.26) [Saccharomyces cerevisiae S288C GOR1]; 4-hydroxybutyrate dehydrogenase (EC 1.1.1.61) [Escherichia coli K-12 yihU]; glyoxylate reductase (NADP+) (EC 1.1.1.79) [Homo sapiens GRHPR; Mus musculus Grhpr; Saccharomyces cerevisiae S288C GOR1; Escherichia coli K-12 ghrA, ghrB; Arabidopsis thaliana GLYR1, GLYR2, HPR2, HPR3]; succinate semialdehyde reductase (NADPH) (EC 1.1.1.B47);  (EC 1.1.1.co): 4-hydroxybutanoate + NADP+ = succinate semialdehyde + NADPH + H+
   note: natural substrates
   ids: KEGG R09281; MetaCyc RXN-11002; SABIO-RK 10705; BRENDA BR51069
- acetyl-CoA C-myristoyltransferase (EC 2.3.1.155) [Homo sapiens SCP2, ACAA1; Mus musculus Scp2, Acaa1a, Acaa1b]; acetyl-CoA C-acyltransferase (EC 2.3.1.16) [Homo sapiens HADHB, SCP2, ACAA1, ACAA2; Mus musculus Hadhb, Scp2, Acaa1a, Acaa1b, Acaa2; Saccharomyces cerevisiae S288C POT1; Escherichia coli K-12 fadA, fadI; Arabidopsis thaliana KAT1, PED1, KAT5; Bacillus subtilis subsp. subtilis str. 168 fadA]; [acyl-carrier-protein] S-acetyltransferase (EC 2.3.1.38) [Homo sapiens FASN; Mus musculus Fasn; Saccharomyces cerevisiae S288C FAS1]; acetyl-CoA C-acetyltransferase (EC 2.3.1.9) [Homo sapiens ACAT2, ACAA1, ACAT1, ACAA2; Mus musculus Acat2, Acaa1a, Acaa1b, Acat1, Acaa2; Saccharomyces cerevisiae S288C ERG10; Escherichia coli K-12 atoB, yqeF; Arabidopsis thaliana ACCT1, ACCT2; Bacillus subtilis subsp. subtilis str. 168 mmgA]; hydroxymethylglutaryl-CoA reductase (NADPH) (EC 1.1.1.34) [Homo sapiens HMGCR; Mus musculus Hmgcr; Saccharomyces cerevisiae S288C HMG1, HMG2; Arabidopsis thaliana HMG1, HMG2]: 2 acetyl-CoA = CoA + acetoacetyl-CoA
   note: natural substrates
   ids: KEGG R00238; MetaCyc ACETYL-COA-ACETYLTRANSFER-RXN; SABIO-RK 531; BRENDA BR44092
- acetyl-CoA carboxylase (EC 6.4.1.2) [Homo sapiens ACACA, ACACB; Mus musculus Acaca, Acacb; Saccharomyces cerevisiae S288C ACC1, HFA1; Arabidopsis thaliana ACC1, ACC2]; propionyl-CoA carboxylase (EC 6.4.1.3) [Homo sapiens PCCA, PCCB; Mus musculus Pcca, Pccb; Bacillus subtilis subsp. subtilis str. 168 yqjD]; methylcrotonoyl-CoA carboxylase (EC 6.4.1.4) [Homo sapiens MCCC1, MCCC2; Mus musculus Mccc1, Mccc2; Arabidopsis thaliana MCCA, MCCB]: ATP + acetyl-CoA + hydrogencarbonate = ADP + phosphate + malonyl-CoA
   note: two-step reaction (see R04385 + R04386); natural substrates
   ids: KEGG R00742; MetaCyc ACETYL-COA-CARBOXYLTRANSFER-RXN; SABIO-RK 542; BRENDA BR6444
-  (EC 2.8.3); propionate CoA-transferase (EC 2.8.3.1);  (EC 2.8.3.M6): 4-hydroxybutyrate + acetyl-CoA = acetate + 4-hydroxybutanoyl-CoA
   note: natural substrates
   ids: KEGG R05336; MetaCyc RXN-8889; BRENDA BS425667
- malonyl-CoA reductase (malonate semialdehyde-forming) (EC 1.2.1.75);  (EC 1.1.1); alcohol dehydrogenase (NADP+) (EC 1.1.1.2) [Homo sapiens AKR1A1, AKR7A3; Mus musculus Akr1a1; Saccharomyces cerevisiae S288C ADH6, ADH7, YPR1; Escherichia coli K-12 ahr, dkgA, dkgB, gpr, yahK, yeaE, yqhD]; serine 3-dehydrogenase (NADP+) (EC 1.1.1.276) [Escherichia coli K-12 ydfG]; 3-hydroxypropionate dehydrogenase (NADP+) (EC 1.1.1.298) [Escherichia coli K-12 rutE, ydfG]: 3-hydroxypropanoate + NADP+ = malonate semialdehyde + NADPH + H+
   note: natural substrates
   ids: KEGG R09289; MetaCyc RXN-8974; SABIO-RK 12224; BRENDA BR49111
- propionate-CoA ligase (EC 6.2.1.17) [Homo sapiens ACSS1, ACSS2, ACSM3, ACSS3; Mus musculus Acss1, Acss2, Acsm3, Acss3; Escherichia coli K-12 prpE]; 3-hydroxypropionyl-CoA synthase (EC 6.2.1.36); 4-hydroxybutyrate-CoA ligase (AMP-forming) (EC 6.2.1.40): 3-hydroxypropanoate + ATP + CoA = 3-hydroxypropanoyl-CoA + AMP + diphosphate
   note: 3-hydroxypropionyl-CoA synthetase; natural substrates
   ids: KEGG R09286; MetaCyc RXN-9086; BRENDA BR49558
- 3-hydroxypropionyl-CoA dehydratase (EC 4.2.1.116); short-chain-enoyl-CoA hydratase (EC 4.2.1.150); enoyl-CoA hydratase (EC 4.2.1.17) [Homo sapiens HADHA, ECHS1, EHHADH; Mus musculus Hadha, Echs1, Ehhadh; Escherichia coli K-12 fadB, fadJ, paaF; Arabidopsis thaliana AIM1, ECHIA, At4g16800, MFP2; Bacillus subtilis subsp. subtilis str. 168 fadB]; medium-chain acyl-CoA dehydrogenase (EC 1.3.8.7) [Homo sapiens ACAD9, ACADL, ACADM; Mus musculus Acad9, Acadl, Acadm; Escherichia coli K-12 fadE]: a short-chain (3S)-3-hydroxyacyl-CoA = a short-chain trans-2-enoyl-CoA + H2O
   note: natural substrates
   ids: KEGG R03026; MetaCyc RXN-11667,RXN-15014; SABIO-RK 2876; BRENDA BR51003
- 3-hydroxybutyryl-CoA dehydrogenase (EC 1.1.1.157) [Bacillus subtilis subsp. subtilis str. 168 mmgB]; 3-hydroxy-2-methylbutyryl-CoA dehydrogenase (EC 1.1.1.178) [Homo sapiens HSD17B10; Mus musculus Hsd17b10]; 3-hydroxyacyl-CoA dehydrogenase (EC 1.1.1.35) [Homo sapiens EHHADH, HSD17B10, HADH; Mus musculus Ehhadh, Hsd17b10, Hadh; Escherichia coli K-12 fadB, fadJ; Arabidopsis thaliana AIM1, MFP2; Bacillus subtilis subsp. subtilis str. 168 fadN]; acetoacetyl-CoA reductase (EC 1.1.1.36): (S)-3-hydroxybutyryl-CoA + NAD+ = acetoacetyl-CoA + NADH
   note: natural substrates
   ids: KEGG R01975; MetaCyc RXN-11662; SABIO-RK 2018; BRENDA BS188053
- malonyl-CoA reductase (malonate semialdehyde-forming) (EC 1.2.1.75); succinate-semialdehyde dehydrogenase (acylating) (EC 1.2.1.76): succinate semialdehyde + CoA + NADP+ = succinyl-CoA + NADPH + H+
   note: natural substrates
   ids: KEGG R09280; MetaCyc RXN-8891; BRENDA BR49114
- 4-hydroxybutanoyl-CoA dehydratase (EC 4.2.1.120): 4-hydroxybutanoyl-CoA = (E)-but-2-enoyl-CoA + H2O
   note: natural substrates
   ids: MetaCyc RXN-8890; BRENDA BR49128
- malonate-semialdehyde dehydrogenase (acetylating) (EC 1.2.1.18); malonyl-CoA reductase (malonate semialdehyde-forming) (EC 1.2.1.75): malonate semialdehyde + CoA + NADP+ = malonyl-CoA + NADPH + H+
   note: natural substrates
   ids: KEGG R00740; MetaCyc RXN-8963; BRENDA BR49113
-  (EC 4.2.1); 3-hydroxypropionyl-CoA dehydratase (EC 4.2.1.116); enoyl-CoA hydratase (EC 4.2.1.17) [Homo sapiens HADHA, ECHS1, EHHADH; Mus musculus Hadha, Echs1, Ehhadh; Escherichia coli K-12 fadB, fadJ, paaF; Arabidopsis thaliana AIM1, ECHIA, At4g16800, MFP2; Bacillus subtilis subsp. subtilis str. 168 fadB]: 3-hydroxypropanoyl-CoA = acryloyl-CoA + H2O
   note: natural substrates
   ids: KEGG R03045; MetaCyc RXN-6383; SABIO-RK 2892; BRENDA BR49125
Gene names in square brackets are Swiss-Prot proteins with that EC number.